# Sialyl lewis x antigen biosynthesis
KEGG network element N01674, Homo sapiens
Type: Reference

Definition:
nLc4Cer -- ST3GAL6 -> snLc4Cer -- FUT3/4/5/6/7 -> SLex

Steps:
1. nLc4Cer (Paragloboside) is converted or moved to snLc4Cer (Sialyl-3-paragloboside) by ST3GAL6.
2. snLc4Cer is converted or moved to SLex (IV3NeuAc, III3Fuc-nLc4Cer) by FUT3/4/5/6/7 (FUT3, FUT4, FUT5, FUT6, FUT7).

Metabolites:
- Paragloboside (nLc4Cer) (G00050)
- Sialyl-3-paragloboside (G00062)
- IV3NeuAc,III3Fuc-nLc4Cer (G00063)

Genes:
- ST3GAL6; ST3 beta-galactoside alpha-2,3-sialyltransferase 6 (GeneID 10402)
- FUT3; fucosyltransferase 3 (Lewis blood group) (GeneID 2525)
- FUT4; fucosyltransferase 4 (GeneID 2526)
- FUT5; fucosyltransferase 5 (GeneID 2527)
- FUT6; fucosyltransferase 6 (GeneID 2528)
- FUT7; fucosyltransferase 7 (GeneID 2529)

Network maps:
- Blood group carbohydrate antigen biosynthesis (nt06035)

Pathways:
- Glycosphingolipid biosynthesis - lacto and neolacto series (hsa00601)
